Relations of Homo sapiens FZD5 in Comparative Toxicogenomics Database, through Pathway Commons
Pathway Commons computed the links between genes from records about chemicals. Many just mean that two genes share a chemical or a treatment in the cited papers.

FZD5 has its expression controlled by INS [PMID 28628672]; NOG [PMID 27188386]; TGFB1 [PMID 30165855].
FZD5 is affected by (+)-catechin [PMID 24763279]; 17beta-estradiol [PMID 20660070, 23019147, 30165855]; 17beta-hydroxy-5alpha-androstan-3-one [PMID 29581250]; 3-isobutyl-1-methyl-7H-xanthine [PMID 28628672]; Arsenic Trioxide [PMID 22521957]; Tetrachlorobisphenol A [PMID 31326446]; adenosine [PMID 34070360]; all-trans-retinoic acid [PMID 21934132, 23724009]; atrazine [PMID 22378314]; belinostat [PMID 26272509]; benzo[a]pyrene [PMID 20064835, 27901495]; benzo[a]pyrene diol epoxide I [PMID 20018196]; bisphenol A [PMID 16029874, 25181051, 28628672, 34947998]; butanal [PMID 26079696]; caffeine [PMID 35688186]; calcitriol [PMID 21592394]; carbamazepine [PMID 24752500, 25979313]; cobalt dichloride [PMID 19376846]; cordycepin [PMID 34070360]; cyclosporin A [PMID 20106945, 25562108]; decabromodiphenyl ether [PMID 23640034, 31326446]; dexamethasone [PMID 28628672]; diclofenac [PMID 24752500]; diethylstilbestrol [PMID 19371625]; dorsomorphin [PMID 27188386].
FZD5 is affected by doxorubicin [PMID 29803840]; entinostat [PMID 26272509, 27188386]; etacrynic acid [PMID 20011538]; genistein [PMID 23019147]; hydrogen peroxide [PMID 20044591]; indometacin [PMID 28628672]; isotretinoin [PMID 20436886]; leflunomide [PMID 28988120]; methyl methanesulfonate [PMID 23649840]; niclosamide [PMID 22576131]; panobinostat [PMID 26272509, 27188386]; paracetamol [PMID 22230336]; phenylmercury acetate [PMID 26272509, 27188386]; polychlorobiphenyl [PMID 21334430]; progesterone [PMID 20660070]; silicon dioxide [PMID 25895662]; testosterone [PMID 21592394]; trichostatin A [PMID 24935251, 26272509, 27188386]; urethane [PMID 28818685]; valproic acid [PMID 23179753, 23527032, 24383497, 24935251, 25979313, 26272509 and 4 more]; vorinostat [PMID 26272509]; zoledronic acid [PMID 24714768].